Subunit: DAB2
Organism: Homo sapiens

Complexes listed under this subunit:
DAB2 x2 [PDB; PDB:6o5o, PDB:6ovf]